Dias2019 - GSM model of S. pneumoniae R6 (BioModels BIOMD0000001090): One carbon pool by folate
Organism: Streptococcus pneumoniae R6
13 reactions and 8 genes.

reaction | equation | compartment | EC | gene rule | PMID
5,10-Methylenetetrahydrofolate+Glycine+H2O=>Tetrahydrofolate+L-Serine | H2O + 5,10-Methylenetetrahydrofolate + Glycine → Tetrahydrofolate + L-Serine | cytoplasmic | 2.1.2.1 | glyA [spr0928] | -
Tetrahydrofolate+Formate+ATP=>ADP+Orthophosphate+10-Formyltetrahydrofolate | Formate + Tetrahydrofolate + ATP → Orthophosphate + ADP + 10-Formyltetrahydrofolate | cytoplasmic | 6.3.4.3 | fhs [spr1109] | -
10-Formyltetrahydrofolate+1-(5'-Phosphoribosyl)-5-amino-4-imidazolecarboxamide=>Tetrahydrofolate+1-(5'-Phosphoribosyl)-5-formamido-4-imidazolecarboxamide | 10-Formyltetrahydrofolate + 1-(5'-Phosphoribosyl)-5-amino-4-imidazolecarboxamide → Tetrahydrofolate + 1-(5'-Phosphoribosyl)-5-formamido-4-imidazolecarboxamide | cytoplasmic | 2.1.2.3 | purH [spr0051] | -
10-Formyltetrahydrofolate+5'-Phosphoribosylglycinamide=>Tetrahydrofolate+5'-Phosphoribosyl-N-formylglycinamide | 5'-Phosphoribosylglycinamide + 10-Formyltetrahydrofolate → Tetrahydrofolate + 5'-Phosphoribosyl-N-formylglycinamide | cytoplasmic | 2.1.2.2 | purN [spr0049] | -
5,10-Methenyltetrahydrofolate+H2O<=>10-Formyltetrahydrofolate+H+ | H2O + 5,10-Methenyltetrahydrofolate ⇌ H+ + 10-Formyltetrahydrofolate | cytoplasmic | 3.5.4.9 | folD [spr0729] | -
dUMP+5,10-Methylenetetrahydrofolate=>Dihydrofolate+dTMP | 5,10-Methylenetetrahydrofolate + dUMP → dTMP + Dihydrofolate | cytoplasmic | 2.1.1.45 | thyA [spr0585] | -
Dihydrofolate+NADPH+H+=>Tetrahydrofolate+NADP+ | H+ + Dihydrofolate + NADPH → Tetrahydrofolate + NADP+ | cytoplasmic | 1.5.1.3 | dfr [spr1429] | -
Dihydrofolate+NADH+H+=>Tetrahydrofolate+NAD+ | NADH + H+ + Dihydrofolate → Tetrahydrofolate + NAD+ | cytoplasmic | 1.5.1.3 | dfr [spr1429] | -
5,10-Methylenetetrahydrofolate+NADP+<=>5,10-Methenyltetrahydrofolate+NADPH | NADP+ + 5,10-Methylenetetrahydrofolate ⇌ 5,10-Methenyltetrahydrofolate + NADPH | cytoplasmic | 1.5.1.5 | fhs [spr1109] or folD [spr0729] | -
Folate+2NADH+2H+=>Tetrahydrofolate+2NAD+ | 2 NADH + Folate + 2 H+ → Tetrahydrofolate + 2 NAD+ | cytoplasmic | 1.5.1.3 | dfr [spr1429] | -
5,10-Methylenetetrahydrofolate+NADPH+H+=>5-Methyltetrahydrofolate+NADP+ | H+ + 5,10-Methylenetetrahydrofolate + NADPH → NADP+ + 5-Methyltetrahydrofolate | cytoplasmic | 1.5.1.20 | metF [spr0515] | -
5-Methyltetrahydrofolate+L-Homocysteine=>Tetrahydrofolate+L-Methionine | L-Homocysteine + 5-Methyltetrahydrofolate → Tetrahydrofolate + L-Methionine | cytoplasmic | 2.1.1.13 | - | -
5,10-Methylenetetrahydrofolate+NADH+H+=>5-Methyltetrahydrofolate+NAD+ | NADH + H+ + 5,10-Methylenetetrahydrofolate → 5-Methyltetrahydrofolate + NAD+ | cytoplasmic | 1.5.1.20 | metF [spr0515] | -